Caption: Possible mechanisms by which LRRK2 may regulate events related to endolysosomal and autophagic function. Modulation of rab5 function could cause changes in endocytosis and/or autophagosome formation. Altered endocytosis could also modulate signalling events occurring at the plasma membrane or on intracellular organelles, thereby, indirectly impacting upon autophagy through phosphorylation events of distinct proteins required for the process. At later stages, through modulating rab7 function, LRRK2 may alter the fusion of autophagosomes/endosomes with lysosomes or impair lysosome reformation, which would impact upon autophagic-lysosomal clearance in both cases. As most of the abovementioned membrane fusion/reformation steps require intraluminal calcium, LRRK2 may further regulate endolysosomal clearance by modulating NAADP-sensitive calcium channels (NAADP-R) located on endosomes and lysosomes. The increasing intraluminal calcium concentrations along the endocytic/lysosomal pathway are indicated by the progressively darkened blue color. Ligand binding to receptors, followed by endocytosis and interaction with signalling complexes are schematically indicated. EE: early endosome; AV: autophagosome; LE/MVB: late endosome/multivesicular body; LYS: lysosome. For further details and references, see text.
Paper: A Link between Autophagy and the Pathophysiology of LRRK2 in Parkinson's Disease. Patricia Gómez-Suaga, et al. Parkinsons Dis. 2012;2012:324521. PMC3518055, F2
Pathway figure: Possible mechanisms by which LRRK2 may regulate events related to endolysosomal and autophagic function
